A glycan

[Properties]
  Mass: 1948.8
  Composition: (Gal)5 (GalNAc)1 (GlcNAc)3 (Neu5Gc)1

Name of this glycan: (Gal)5 (GalNAc)1 (GlcNAc)3 (Neu5Gc)1
KEGG glycan G04468

[Cross-references]
  CCSD
  GlyTouCan: G03972PV
  JCGGDB: JCGG-STR010973
